Possible Homo sapiens genes, matched automatically to the figure's text: KEAP1, CUL3, RBX1, CUL1, SKP1, MAF, HMOX1, PRDX6, GCLM, GCLC, GPX2, PRDX1, TXN, SLC7A11, TXNIP, ME1, PGD, IDH1, GSTA1, BACH1, GSTM2, GSTM3, GSTA3, GSTA2, GSTM1, GSTP1, GSTM4, PTGR1, PSMB5, PSMA1, SQSTM1

Caption: Regulation of the NRF2 pathway. NRF2 is regulated by three E3 ubiquitin ligases. The main regulation is by the complex KEAP1-CUL3-RBX1 (A). Additionally, NRF2 can be regulated by the β-TRCP-SKP1-CUL1-RBX1 complex in a GSK-3-dependant (B1) or -independent (B2) manner. Upon endoplasmic reticulum stress, NRF2 can also be regulated by HRD1 (C). The main regulation (A) involves the repression of NRF2 by KEAP1 and its proteasomal degradation in basal conditions, while, under oxidative stress conditions, the NRF2-KEAP1 binding is disrupted, leading to NRF2 nuclear translocation and the activation of its target genes. Other mechanisms of NRF2 repression involve the β-TRCP-SKP1-CUL1-RBX1 complex (B 1/2) that, through binding with the Neh6 domain of NRF2, particularly enhanced by the GSK-3 phosphorylation of NRF2, or, by the binding of endoplasmic reticulum stress-induced HRD1 (C) with the Neh4-5 domains of NRF2, mediate its degradation. In addition, other proteins, such as BACH1, can negatively regulate the transcriptional activation of the NRF2-target genes by competing with NRF2. Abbreviations: AKR1B3—aldo-keto reductase family 1 member B; ARE—antioxidant response element; BACH1—BTB and CNC homolog 1; β-TRCP—β-transducin repeat-containing protein; CUL1—cullin 1; CUL3—cullin 3; E2—ubiquitin-conjugating enzyme 2; G6PDH—glucose-6-phosphate dehydrogenase; GCLC—glutamate-cysteine ligase, catalytic subunit; GCLM—glutamate-cysteine ligase, modifier subunit; GPX2—glutathione peroxidase 2; GSR1—glutathione reductase 1; GSTA—glutathione S-transferase alpha; GSTM—glutathione S-transferase mu; GSTP—glutathione S-transferase pi; HMOX-1—heme oxygenase 1; HRD1—E3 ubiquitin-protein ligase synoviolin, SYVN1; IDH1—isocitrate dehydrogenase 1; KEAP1—Kelch-like ECH-associated protein 1; MAF—musculoaponeurotic fibrosarcoma; ME1—malic enzyme 1; MRP—multidrug resistance-associated proteins; NQO1—NAD(P)H quinone dehydrogenase 1; NRF2—nuclear factor, erythroid 2 like 2; PGD—phosphogluconate dehydrogenase; PRDX—peroxiredoxin; PSMA1—proteasome 20S subunit alpha 1; PSMB5—proteasome 20S subunit beta 5; PTGR1—prostaglandin reductase 1; RBX1—ring-box 1; SKP1—S-phase kinase-associated protein 1; SLC7A11—solute carrier family 7 member 11; SQSTM1—sequestosome 1.; SRX1—sulfiredoxin 1; TRXR1—thioredoxin reductase 1; TXN—thioredoxin; TXNIP—thioredoxin interacting protein; ub—ubiquitin.
Paper: The NRF2, Thioredoxin, and Glutathione System in Tumorigenesis and Anticancer Therapies. Morana Jaganjac, et al. Antioxidants (Basel). 2020 Nov;9(11):1151. PMC7699519, F1
Pathway figure: The NRF2 pathway
